Relations of Homo sapiens SERPINB11 in Comparative Toxicogenomics Database, through Pathway Commons
Pathway Commons computed the links between genes from records about chemicals. Many just mean that two genes share a chemical or a treatment in the cited papers.

SERPINB11 is affected by CGP 52608 [PMID 28238834]; benzo[a]pyrene [PMID 27901495]; bisphenol A [PMID 31601247]; butanal [PMID 26079696]; fulvestrant [PMID 31601247].
SERPINB11 is in a complex with RORA.